ZNF34: pathway-derived functional interactions
Reactome functional interaction network. Organism: Homo sapiens.

ZNF34 is acted on by [expression control] ZNF263.